NEDD9: innate immunity interactions
Curated in InnateDB. Organism: Homo sapiens.

- APP physically associates with NEDD9 (physical association). protein array, PMID 21832049